Stxbp1 (syntaxin binding protein 1)
Rattus norvegicus, PhosphoSitePlus regulatory sites

Protein type: Vesicle
UniProt: P61765

Modified sites with a known effect (3):
- S306 phosphorylation: VSQEVTRsLKDFSSS | domain Sec1 | process: exocytosis, altered | note: regulates protein secretion by increasing vesicle pools replenishment after stimulation | PMID 16997485
- S313 phosphorylation: SLKDFSSsKRMNTGE | domain Sec1 | function: molecular association, regulation; intracellular localization | process: exocytosis, altered | protein binding: STX1A (disrupted) | note: regulates protein secretion by increasing vesicle pools replenishment after stimulation | PMID 15489225; 16997485; 29946239
- T574 phosphorylation: IGSTHILtPQKLLDT | domain Sec1 | function: molecular association, regulation | protein binding: STX1A (disrupted) | PMID 15489225
